Schematic model of WNT signaling by the FZD receptor(s)
Regulatory variant in FZD6 gene contributes to nonsyndromic cleft lip and palate in an African-American family. Nevena Cvjetkovic, et al. Mol Genet Genomic Med. 2015 Sep;3(5):440-451. PMC4585452, Figure 4

Schematic model of WNT signaling by the FZD receptor(s). (A) In absence of WNT, β-catenin is degraded by AXIN-APC-GSK3β complex. (B) Binding of WNT to FZD receptor (plus specific other coreceptors) results in transcription of WNT target genes by the canonical pathway, mediation of tissue polarity control by noncanonical DVL-dependent pathway, and inhibition of RNA transcription of WNT target genes by noncanonical Ca2+- dependent pathway. APC, adenomatous polyposis coli; AXIN, axis inhibition protein; CAMKII, Calcium/calmodulin-dependent protein kinase II; DVL, disheveled; GSK3β, glycogen synthase kinase 3 beta; JNK, Jun N-terminal kinase; LRP5/6, low-density lipoprotein receptor-related protein 5/6; NLK, Nemo-like kinase; PIP2, Phosphatidylinositol-4,5-bisphosphate; Rho/Rac, Small GTP-binding proteins; TCF/LEF, T-cell factor/Lymphoid enhancer-binding factor; WNT, Wingless-type MMTV integration site family.

Candidate Homo sapiens genes, from OCR of the figure and alias matching: APC, RHO, CTNNB1, NLK
